Atrazine
Chironomus tentans, Comparative Toxicogenomics Database, MeSH D001280

Atrazine results in increased expression of mRNA:
- CYP4T8 (PMID 15234167)

Interactions in context:
- Atrazine promotes the reaction [Chlorpyrifos results in decreased activity of ACHE protein] (PMID 11534899)
- [Chlorpyrifos co-treated with cyanazine co-treated with Atrazine] results in decreased activity of ACHE protein (PMID 11878473)
